A drug

Properties:
Formula: C11H11N5. HCl
Exact mass: 249.0781
Mol weight: 249.70

Efficacy:
Analgesic (urinary tract)

The drug described above: Phenazopyridine hydrochloride (USP)
KEGG drug D05450

Classification:
Anatomical Therapeutic Chemical (ATC) classification > G GENITO URINARY SYSTEM AND SEX HORMONES > G04 UROLOGICALS > G04B UROLOGICALS > G04BX Other urologicals > G04BX06 Phenazopyridine

Comment:
Component of Azo gantanol (TN)
Same as: C19290
ATC code: G04BX06
Chemical structure group: DG00488

Cross-references:
CAS: 136-40-3
PubChem: 47207119
ChEBI: 71419
LigandBox: D05450
J-GLOBAL: J237.258D
